MNXR121930: reaction in the MetaNetX namespace

Reaction: methylamine + acetyl phosphate + Acceptor + H2O = sarcosine + a reduced two electron carrier + phosphate
Not balanced or not checked.
Compounds:
- methylamine (MNXM255; chebi:59338), CH6N, charge 1, SMILES [H]C([H])([H])[N+]([H])([H])[H]
- acetyl phosphate (MNXM280; chebi:22191), C2H3O5P, charge -2, SMILES CC(=O)OP(=O)([O-])[O-]
- Acceptor (MNXM8975; keggC:C00028)
- H2O (WATER; mnx:WATER), H2O, charge 0, SMILES [H]O[H]
- sarcosine (MNXM300; chebi:57433), C3H7NO2, charge 0, SMILES C[NH2+]CC(=O)[O-]
- a reduced two electron carrier (MNXM36; metacycM:Donor-H2), H4*, charge 0, SMILES [H][*]([H])([H])[H]
- phosphate (MNXM9; chebi:43474), HO4P, charge -2, SMILES [H]OP(=O)([O-])[O-]
EC numbers: 1.4.4; 1.4.4.-

The same reaction in each source database:
- MetaCyc RXN-7262: methylamine + acetyl phosphate + H2O + an oxidized electron carrier => sarcosine + phosphate + H+ + a reduced two electron carrier
- ModelSEED rxn41174: Phosphate + H+ + Sarcosine + Donor-H2 = H2O + Methanamine + Acetylphosphate + Acceptor
